Valtorcitabine dihydrochloride (USAN)
KEGG drug D06278

Properties:
* Formula: C14H22N4O5. 2HCl
* Exact mass: 398.1124
* Mol weight: 399.27

Efficacy:
* Antiviral

Targets:
* HBV reverse transcriptase

Pathways of the targets:
* Viral genome structure (ko03230)
* Viral replication (ko03240)
* Hepatitis B (ko05161)

Class:
* Antiviral
* DG01440  Arabinofuranosyl type antiviral

Classification:
* Drug groups > Antiviral > DG01440  Arabinofuranosyl type antiviral
* Antimicrobials > Antivirals > Genome replication inhibitor > HBV reverse transcriptase inhibitor

Comment:
* Active form of prodrug: Torcitabine
* Treatment of Hepatitis B
* Chemical structure group: DG02199

Cross-references:
* CAS: 359689-54-6
* PubChem: 47207935
* LigandBox: D06278
